Thiamine diphosphate biosynthesis in Haemophilus ducreyi (strain 35000HP / ATCC 700724)

Class: Cofactor biosynthesis

Member: tRNA sulfurtransferase, gene thiI (HD_1806), UniProt Q7VKR6, EC 2.8.1.4
  [ThiI sulfur-carrier protein]-S-sulfanyl-L-cysteine + a uridine in tRNA + 2 reduced [2Fe-2S]-[ferredoxin] + ATP + H(+) = [ThiI sulfur-carrier protein]-L-cysteine + a 4-thiouridine in tRNA + 2 oxidized [2Fe-2S]-[ferredoxin] + AMP + diphosphate [RHEA:24176]
  [ThiS sulfur-carrier protein]-C-terminal Gly-Gly-AMP + S-sulfanyl-L-cysteinyl-[cysteine desulfurase] + AH2 = [ThiS sulfur-carrier protein]-C-terminal-Gly-aminoethanethioate + L-cysteinyl-[cysteine desulfurase] + A + AMP + 2 H(+) [RHEA:43340]
  Location: Cytoplasm
  Evidence for the pathway: by sequence model
